Regulon: Phr regulon
Species: Pyrococcus abyssi GE5
Database: RegPrecise 3
Biological process: Heat shock response
Regulator family: ArsR
Regulator locus tag: PAB0208
Regulog: Phr - Thermococcales
Regulator type: Transcription factor
Regulation mode: repressor
Size: 11 genes in 9 operons
Method: comparative genomics reconstruction; positions are relative to the first gene's start codon

Regulated operons:
- PF1931-PF1932. Site: TATAGTATCATGAAGTTAGTAAA at -52 (score 5.1). Genes: PF1931 (PAB2180): RecA-superfamily ATPase; PF1932 (PAB2181): Conserved hypothetical protein.
- PF1042. Site: TTTAAATACTTTTAGTTAATAAA at -38 (score 6.1). Genes: PF1042 (PAB0736): Conserved hypothetical protein (Have distant homology to the Chromosome partition protein Smc).
- phr. Site: TTTTCTAACATTGGGTTAGAAAA at -55 (score 5.6). Genes: phr (PAB0208): Heat shock response regulator Phr, ArsR family.
- tip49. Site: TTTAATAACCATTTGGAAGAAAA at -38 (score 5.7). Genes: tip49 (PAB2107): TBP-interacting protein TIP49.
- vat. Site: TTTAGTAACCATTGGTAAAGAAA at -40 (score 6.1). Genes: vat (PAB2086): ATPase, AAA+ family.
- hsp20. Site: TTTAATTACTATTGGTAACAAAA at -43 (score 6.2). Genes: hsp20 (PAB2072): Small heat shock protein 20.
- impD. Site: TTTATTAACCTTTTCTTACTAAA at -92 (score 5.8). Genes: impD (PAB0961): Inosine monophosphate dehydrogenase.
- PF1488-PF1489. Site: TTTAATAACTAAAGGTGAGTAAA at -24 (score 6.3). Genes: PF1488 (PAB1806): Conserved hypothetical protein; PF1489 (PAB1807): Conserved hypothetical protein.
- PF1291. Site: TTTAGTTAATTTTGGTAAGAAAA at -38 (score 5.6). Genes: PF1291 (PAB1723): Putative metallophosphoesterase.
